Reaction: Reduced acceptor (MNXM1102419) + selenate (MNXM2282) = selenite (MNXM1157) + Acceptor (MNXM8975) + H2O (WATER)
Not balanced or not checked.
Compounds:
- Reduced acceptor (MNXM1102419; keggC:C00030)
- selenate (MNXM2282; chebi:15075), O4Se, charge -2, SMILES O=[Se](=O)([O-])[O-]
- selenite (MNXM1157; chebi:18212), O3Se, charge -2, SMILES O=[Se]([O-])[O-]
- Acceptor (MNXM8975; keggC:C00028)
- H2O (WATER; mnx:WATER), H2O, charge 0, SMILES [H]O[H]

The same reaction in each source database:
- KEGG: Selenite + H2O + Acceptor <=> Selenate + Reduced acceptor

Names: selenite:reduced acceptor oxidoreductase; selenate reductase (cytochrome c)
EC numbers: 1.97.1.9 (selenate reductase (cytochrome c))
Source identifiers: KEGG R07229
MetaNetX MNXR110916
